Pathway: L-threonine biosynthesis
Organism: Burkholderia pseudomallei (strain 1710b)

Class: Amino-acid biosynthesis

Sub-pathway: L-threonine from L-aspartate
Step 4 of 5: Homoserine kinase, gene thrB (BURPS1710b_A0859), UniProt Q3JK86, EC 2.7.1.39
  L-homoserine + ATP = O-phospho-L-homoserine + ADP + H(+) [RHEA:13985]
  Evidence for the pathway: by sequence model
